Organism: Arabidopsis thaliana

Ligands in cell-cell communication lists:
1. MVP1 (Inactive GDSL esterase/lipase-like protein 25): listed by PlantPhoneDB; from plant.MAP

Receptor: PDCB1
Protein name: PLASMODESMATA CALLOSE-BINDING PROTEIN 1